# Transferred to 1.14.18.4
EC 1.14.13.26
Class: Oxidoreductases > Acting on paired donors, with incorporation or reduction of molecular oxygen > With NADH or NADPH as one donor, and incorporation of one atom of oxygen into the other donor

Comment
- Transferred entry: phosphatidylcholine 12-monooxygenase. Now classified as EC 1.14.18.4, phosphatidylcholine 12-monooxygenase.

History
- EC 1.14.13.26 created 1984, deleted 2015
